Egtazic Acid
Homo sapiens, Comparative Toxicogenomics Database, MeSH D004533

Egtazic Acid results in decreased susceptibility to protein:
- IGF1, IGF2 (PMID 16485066)

Egtazic Acid results in decreased activity of protein:
- PLA2G1B (PMID 15528384)
- PON1 (PMID 27132127)

Egtazic Acid results in decreased phosphorylation of protein:
- CREB1 (PMID 21443188)

Egtazic Acid results in decreased expression of protein alternative form:
- NOS1 (PMID 16791854)

Egtazic Acid results in decreased expression of:
- NOS3 (PMID 19837105)

Egtazic Acid results in decreased expression of mRNA:
- NOS3 (PMID 20020783)

Interactions in context:
- Egtazic Acid inhibits the reaction [Camptothecin results in increased expression of ATG7 protein] (PMID 30266318)
- Egtazic Acid inhibits the reaction [Camptothecin results in increased expression of BECN1 protein] (PMID 30266318)
- [Egtazic Acid co-treated with Asbestos, Crocidolite] results in increased cleavage of C5 protein (PMID 10777245)
- [Egtazic Acid co-treated with Asbestos, Serpentine] results in increased cleavage of C5 protein (PMID 10777245)
- Egtazic Acid inhibits the reaction [Cadmium Chloride results in increased cleavage of and results in increased activity of CASP3 protein] (PMID 21544200)
- Egtazic Acid promotes the reaction [Glycochenodeoxycholic Acid results in increased activity of CASP3 protein] (PMID 19837105, 20020783)
- Egtazic Acid inhibits the reaction [Vehicle Emissions results in increased secretion of CCL5 protein] (PMID 21245013)
- Egtazic Acid inhibits the reaction [Capsaicin results in decreased phosphorylation of and results in increased activity of CFL1 protein] (PMID 17303079)
- Egtazic Acid inhibits the reaction [Ionomycin results in decreased phosphorylation of and results in increased activity of CFL1 protein] (PMID 17303079)
- [1,2-bis(2-aminophenoxy)ethane N,N,N',N'-tetraacetic acid acetoxymethyl ester co-treated with Egtazic Acid] inhibits the reaction [COL6A3 gene mutant form results in increased susceptibility to Rotenone] (PMID 18435905)
- [Cyclosporine co-treated with 1,2-bis(2-aminophenoxy)ethane N,N,N',N'-tetraacetic acid acetoxymethyl ester co-treated with Egtazic Acid] inhibits the reaction [COL6A3 gene mutant form results in increased susceptibility to Rotenone] (PMID 18435905)
- Egtazic Acid inhibits the reaction [2-tert-butylhydroquinone promotes the reaction [CREBBP protein binds to NFE2L2 protein]] (PMID 21443188)
- Egtazic Acid inhibits the reaction [kaempferol results in increased secretion of CSF2 protein] (PMID 18346843)
- Egtazic Acid inhibits the reaction [Quercetin results in increased secretion of CSF2 protein] (PMID 18346843)
- Egtazic Acid inhibits the reaction [Vehicle Emissions results in increased secretion of CXCL10 protein] (PMID 21245013)
- Egtazic Acid inhibits the reaction [Capsaicin results in increased expression of CXCL8 mRNA] (PMID 16173059)
- Egtazic Acid inhibits the reaction [Cycloheximide results in increased degradation of CYP2E1 protein] (PMID 9143349)
- Egtazic Acid inhibits the reaction [Amiodarone results in increased expression of DDIT3] (PMID 21292685)
- Egtazic Acid inhibits the reaction [2,6-di-tert-butyl-4-(3-hydroxy-2,2-dimethylpropyl)phenol promotes the reaction [gamma-Aminobutyric Acid binds to and results in increased activity of [GABBR1 protein binds to GABBR2 protein]]] (PMID 15627515)
- Egtazic Acid inhibits the reaction [GNAL protein results in increased susceptibility to azelaic acid] (PMID 15598656)
- Egtazic Acid inhibits the reaction [[GNAL protein results in increased susceptibility to azelaic acid] which results in increased activity of OR55B4 protein] (PMID 15598656)
- Egtazic Acid inhibits the reaction [GNAL protein results in increased susceptibility to citronellal] (PMID 15598656)
- Egtazic Acid inhibits the reaction [[GNAL protein results in increased susceptibility to citronellal] which results in increased activity of OR6E1 protein] (PMID 15598656)
- Egtazic Acid inhibits the reaction [GNAL protein results in increased susceptibility to Isoproterenol] (PMID 15598656)
- Egtazic Acid inhibits the reaction [GNAS protein results in increased susceptibility to citronellal] (PMID 15598656)
- Egtazic Acid inhibits the reaction [[GNAS protein results in increased susceptibility to citronellal] which results in increased activity of OR6E1 protein] (PMID 15598656)
- Egtazic Acid inhibits the reaction [GNAS protein results in increased susceptibility to Isoproterenol] (PMID 15598656)
- Egtazic Acid inhibits the reaction [2-tert-butylhydroquinone promotes the reaction [NFE2L2 protein binds to HMOX1 promoter]] (PMID 21443188)
- Egtazic Acid inhibits the reaction [2-tert-butylhydroquinone results in increased expression of HMOX1 mRNA] (PMID 21443188)
- Egtazic Acid inhibits the reaction [Curcumin results in increased expression of HMOX1 protein] (PMID 18357586)
- Egtazic Acid inhibits the reaction [Capsaicin results in increased expression of IL6 mRNA] (PMID 16173059)
- Egtazic Acid inhibits the reaction [Cadmium Chloride inhibits the reaction [KIF5A protein results in increased hydrolysis of Adenosine Triphosphate]] (PMID 24239783)
- Egtazic Acid inhibits the reaction [Cadmium Chloride results in decreased activity of KIF5A protein] (PMID 24239783)
- Egtazic Acid inhibits the reaction [cupric chloride results in decreased activity of KIF5A protein] (PMID 24853401)
- Egtazic Acid inhibits the reaction [Cadmium Chloride results in increased phosphorylation of and results in increased activity of MAPK1 protein] (PMID 21544200)
- Egtazic Acid inhibits the reaction [PDGFB protein results in increased phosphorylation of and results in increased activity of MAPK1 protein] (PMID 19576918)
- Egtazic Acid inhibits the reaction [Vehicle Emissions results in increased localization of MAPK1 protein modified form] (PMID 21245013)
- Egtazic Acid inhibits the reaction [Cadmium Chloride results in increased phosphorylation of and results in increased activity of MAPK14 protein] (PMID 21544200)
- Egtazic Acid inhibits the reaction [Cadmium Chloride results in increased phosphorylation of and results in increased activity of MAPK3 protein] (PMID 21544200)
- Egtazic Acid inhibits the reaction [PDGFB protein results in increased phosphorylation of and results in increased activity of MAPK3 protein] (PMID 19576918)
- Egtazic Acid inhibits the reaction [Vehicle Emissions results in increased localization of MAPK3 protein modified form] (PMID 21245013)
- Egtazic Acid inhibits the reaction [Cadmium Chloride results in increased phosphorylation of and results in increased activity of MAPK8 protein] (PMID 21544200)
- Egtazic Acid inhibits the reaction [Cadmium Chloride results in increased phosphorylation of and results in increased activity of MAPK9 protein] (PMID 21544200)
- Egtazic Acid inhibits the reaction [Vehicle Emissions results in increased expression of MMP1 mRNA] (PMID 21245013)
- Egtazic Acid inhibits the reaction [Vehicle Emissions results in increased secretion of MMP1 protein] (PMID 21245013)
- Egtazic Acid inhibits the reaction [2-tert-butylhydroquinone results in increased activity of NFE2L2 protein] (PMID 21443188)
- Egtazic Acid inhibits the reaction [Chlorodiphenyl (54% Chlorine) results in increased expression of NOS1 protein alternative form] (PMID 16791854)
- Egtazic Acid inhibits the reaction [Cadmium Chloride results in increased cleavage of PARP1 protein] (PMID 21544200)
- [Egtazic Acid results in decreased activity of PON1 protein] which results in increased susceptibility to Aldicarb (PMID 27132127)
- [Egtazic Acid results in decreased activity of PON1 protein] which results in increased susceptibility to methylparaoxon (PMID 27132127)
- [Egtazic Acid results in decreased activity of PON1 protein] which results in increased susceptibility to O,O-diethyl O-3,5,6-trichloro-2-pyridyl phosphate (PMID 27132127)
- [Egtazic Acid results in decreased activity of PON1 protein] which results in increased susceptibility to oxamyl (PMID 27132127)
- [Egtazic Acid results in decreased activity of PON1 protein] which results in increased susceptibility to Paraoxon (PMID 27132127)
- [methyllycaconitine co-treated with Egtazic Acid] results in increased expression of SRR protein (PMID 24012499)
- Egtazic Acid inhibits the reaction [Amiodarone results in increased expression of TNFRSF10B] (PMID 21292685)
- Egtazic Acid inhibits the reaction [Capsaicin results in increased expression of TNFSF10 mRNA] (PMID 22200406)
- Egtazic Acid inhibits the reaction [anandamide binds to and results in increased activity of TRPV1 protein] (PMID 11278420)
- Egtazic Acid inhibits the reaction [Capsaicin binds to and results in increased activity of TRPV1 protein] (PMID 11278420)
- Egtazic Acid inhibits the reaction [N-(4-hydroxyphenyl)arachidonylamide binds to and results in increased activity of TRPV1 protein] (PMID 11278420)

Effects on cell and tissue processes:
- Egtazic Acid inhibits the reaction [Smoke analog affects actin cytoskeleton organization], in Endothelial Cells, Cell Line (PMID 25758670)
- Egtazic Acid inhibits the reaction [[GNAL protein results in increased susceptibility to Isoproterenol] which results in increased adenylate cyclase-activating adrenergic receptor signaling pathway], in HeLa Cells (PMID 15598656)
- Egtazic Acid inhibits the reaction [[[GNAL protein results in increased susceptibility to Isoproterenol] which results in increased adenylate cyclase-activating adrenergic receptor signaling pathway] which results in increased positive regulation of calcium ion import across plasma membrane], in HeLa Cells (PMID 15598656)
- Egtazic Acid inhibits the reaction [[GNAS protein results in increased susceptibility to Isoproterenol] which results in increased adenylate cyclase-activating adrenergic receptor signaling pathway], in HeLa Cells (PMID 15598656)
- Egtazic Acid inhibits the reaction [[[GNAS protein results in increased susceptibility to Isoproterenol] which results in increased adenylate cyclase-activating adrenergic receptor signaling pathway] which results in increased positive regulation of calcium ion import across plasma membrane], in HeLa Cells (PMID 15598656)
- Egtazic Acid inhibits the reaction [[Amiodarone co-treated with TNFSF10] results in increased apoptotic process], in Neuroglia, Cell Line, Tumor (PMID 21292685)
- Egtazic Acid inhibits the reaction [Camptothecin affects calcium ion homeostasis], in Prostate, Cell Line, Tumor (PMID 30266318)
- Egtazic Acid inhibits the reaction [Calcimycin results in increased calcium ion import across plasma membrane], in Neutrophils, Cells, Cultured (PMID 8549643)
- Egtazic Acid inhibits the reaction [Methylmercury Compounds results in increased calcium ion import across plasma membrane], in Hep G2 Cells (PMID 28071871)
- Egtazic Acid inhibits the reaction [N-Formylmethionine Leucyl-Phenylalanine results in increased calcium ion import across plasma membrane], in Neutrophils, Cells, Cultured (PMID 8549643)
- Egtazic Acid results in increased calcium-mediated signaling, in T-Lymphocytes, Cells, Cultured (PMID 10528133)
- Egtazic Acid affects cellular calcium ion homeostasis, in Lung, Cell Line, Tumor (PMID 23680031)
- Egtazic Acid inhibits the reaction [lipopolysaccharide, Escherichia coli O111 B4 affects cellular calcium ion homeostasis], in Lung, Macrophages, Cells, Cultured, Intracellular Space (PMID 26467187)
- Egtazic Acid inhibits the reaction [[lipopolysaccharide, Escherichia coli O111 B4 affects cellular calcium ion homeostasis] which results in increased abundance of glyceryl 2-arachidonate], in Lung, Macrophages, Cells, Cultured, Intracellular Space (PMID 26467187)
- Egtazic Acid inhibits the reaction [3-(2-hydroxy-4-(1,1-dimethylheptyl)phenyl)-4-(3-hydroxypropyl)cyclohexanol results in decreased cellular metabolic process], in Muscles, Cell Line, Tumor (PMID 33174160)
- Egtazic Acid inhibits the reaction [carvacrol results in increased cellular metabolic process], in HaCaT Cells (PMID 32535744)
- [Egtazic Acid results in decreased activity of PON1 protein] which results in decreased detoxification, in Liver, Subcellular Fractions (PMID 27132127)
- Egtazic Acid inhibits the reaction [[lipopolysaccharide, Escherichia coli O111 B4 affects endocannabinoid signaling pathway] which results in increased abundance of anandamide], in Lung, Macrophages, Cells, Cultured (PMID 26467187)
- Egtazic Acid results in increased metal ion transport, in HEK293 Cells (PMID 28721440)
- [Egtazic Acid results in increased metal ion transport] which results in increased export of Calcium, in HEK293 Cells (PMID 28721440)
- [Egtazic Acid results in increased metal ion transport] which results in increased export of Strontium, in HEK293 Cells (PMID 28721440)
- Egtazic Acid inhibits the reaction [Amiodarone results in increased monoatomic ion transport], in Neuroglia, Cell Line, Tumor (PMID 21292685)
- Egtazic Acid inhibits the reaction [Bucladesine results in increased positive regulation of calcium ion import across plasma membrane], in HeLa Cells (PMID 15598656)
- Egtazic Acid inhibits the reaction [citronellal results in increased positive regulation of calcium ion import across plasma membrane], in Hepatocytes, Cell Line, Tumor (PMID 25513961)
- Egtazic Acid inhibits the reaction [[[GNAL protein results in increased susceptibility to azelaic acid] which results in increased activity of OR55B4 protein] which results in increased positive regulation of calcium ion import across plasma membrane], in HeLa Cells (PMID 15598656)
- Egtazic Acid inhibits the reaction [[[GNAL protein results in increased susceptibility to citronellal] which results in increased activity of OR6E1 protein] which results in increased positive regulation of calcium ion import across plasma membrane], in HeLa Cells (PMID 15598656)
- Egtazic Acid inhibits the reaction [[[GNAS protein results in increased susceptibility to citronellal] which results in increased activity of OR6E1 protein] which results in increased positive regulation of calcium ion import across plasma membrane], in HeLa Cells (PMID 15598656)
- Egtazic Acid inhibits the reaction [beta-ionone results in increased positive regulation of cytosolic calcium ion concentration], in Epidermis, Melanocytes, Cells, Cultured (PMID 27226631)
- Egtazic Acid inhibits the reaction [bisphenol A results in increased positive regulation of cytosolic calcium ion concentration], in Endometrium, Cell Line, Tumor (PMID 30022450)
- Egtazic Acid inhibits the reaction [epigallocatechin gallate results in increased positive regulation of cytosolic calcium ion concentration involved in phospholipase C-activating G protein-coupled signaling pathway], in Hepatocytes, Cell Line, Tumor (PMID 26341291)
- Egtazic Acid inhibits the reaction [Quercetin results in increased positive regulation of cytosolic calcium ion concentration involved in phospholipase C-activating G protein-coupled signaling pathway], in Hepatocytes, Cell Line, Tumor (PMID 26341291)
- Egtazic Acid inhibits the reaction [Smoke analog affects regulation of calcium ion transport], in Endothelial Cells, Cell Line (PMID 25758670)
